Reaction: L-isoleucine,[reduced NADPH---hemoprotein reductase]:oxygen oxidoreductase (N-hydroxylating)
KEGG reaction R09403

Equation
L-Isoleucine + 2 Oxygen + 2 [Reduced NADPH---hemoprotein reductase] <=> (E)-2-Methylbutanal oxime + 2 [Oxidized NADPH---hemoprotein reductase] + CO2 + 3 H2O

Compounds
H2O (C00001, H2O)
Oxygen (C00007, O2)
CO2 (C00011, CO2)
L-Isoleucine (C00407, C6H13NO2)
[Reduced NADPH---hemoprotein reductase] (C03024)
[Oxidized NADPH---hemoprotein reductase] (C03161)
(E)-2-Methylbutanal oxime (C19491, C5H11NO)

Substrate-product pairs
NADPH / NADP+ (RC00001)
L-Isoleucine / (E)-2-Methylbutanal oxime (RC02339)

Pathways
Glucosinolate biosynthesis (map00966)
Biosynthesis of secondary metabolites (map01110)
2-Oxocarboxylic acid metabolism (map01210)

Enzymes
isoleucine N-monooxygenase (EC 1.14.14.39)

Orthologs
isoleucine N-monooxygenase (CYP79D3_4, K14984)

Comment
three-step reaction (see R10027+R10028+R10029)
The enzyme can also accept L-valine as substrate, with a lower activity.(1.14.14.38)
3step reaction (similar to R00730+R04460+R07190)

Cross-references
RHEA: 28605
